Phosphodiesterase inhibition leads to Increased, cyclic adenosine monophosphate
Key event relationship 3445, AOP-Wiki
Upstream event: Phosphodiesterase inhibition
Downstream event: Increased, cyclic adenosine monophosphate

Part of:
- Phosphodiesterase inhibition leading to heart failure (AOP 558)